Pathway figure: Organization of the genes encoding the enzymes of the de novo pathway, and their mode of transcriptional regulation by PurR in E
Paper: A journey into the regulatory secrets of the de novo purine nucleotide biosynthesis. Nour Ayoub, et al. Front Pharmacol. 2024;15(NA). PMC10912719, F4

Caption: Organization of the genes encoding the enzymes of the de novo pathway, and their mode of transcriptional regulation by PurR in E. coli (A), B. subtilis (B) and L. lactis (C). Data are extracted from the BioCyc database (Caspi et al., 2020). In each panel, coding regions are shown by boxes with the same color code as in Figure 2. Horizontal arrows show the transcription direction from the promoters regulated by PurR and the +1 represents the first nucleotide transcribed. Of note, the PurR found in E. coli is non-homologous to the ones present in B. subtilis and L. lactis. Above the schematic diagram are detailed the regulatory elements on purMN operon as an example for E. coli and L. lactis and on the single pur operon for B. subtilis. (A) PurR (brown) interacts through a DNA binding sequence in the different pur operons or single genes and blocks the interaction of the RNA polymerase (RNA pol in black) with the TATA box, thus inhibiting the transcription. Hypoxanthine and guanine (mauve) are corepressors. (B) The interaction of (p)ppGpp (pink) with PurR (light cobalt blue) favors PurR binding to a DNA binding site composed of two boxes PurBox1 and PurBox2 upstream of the pur operon and inhibit the transcription of DNA. Conformational changes in PurR that occur upon PRPP (orange) binding inhibits PurR-DNA interaction, that results in the activation of DNA transcription. (C) The PurR (light cobalt blue) is in continuous interaction with DNA but only becomes activated after binding of PRPP (orange) on its allosteric site, which induces the recruitment of RNA polymerase (RNA pol in black) that binds to the TATA box of the promoter
